Data on one enzyme class from the literature (BRENDA)

Natural substrates and products:
- codeinone and morphinone are spontaneously converted to neopinone and neomorphinone, respectively. Latex protein extracts assayed for COR activity show the highest turnover of codeinone and morphinone to codeine and morphine, respectively. Codeine and morphine are also converted at reduced levels, whereas no conversion of either neopine or neomorphine is detected; Papaver somniferum [Dastmalchi 2018]
- the enzyme also catalyzes the NADPH-dependent reduction of morphinone to morphine, reaction of EC 1.1.1.218. but codeine can also be directly converted into morphine, overview; Papaver somniferum [Sharafi 2013]
- the enzyme is involved in biosynthesis of morphinan alkaloids, overview; Papaver somniferum [Apuya 2008]
- the enzyme is involved in biosynthesis of morphinan alkaloids, transcriptional regulation, overview; Eschscholzia californica [Apuya 2008]
- the enzyme is involved in the biosynthesis of morphine and the related antimicrobial alkaloid sanguinarine; Papaver somniferum [Bird 2003]
- codeine + NADP+ <=> codeinone + NADPH + H+; Papaver somniferum [Dastmalchi 2018]
- codeinone + NADPH + H+ <=> codeine + NADP+; Papaver somniferum, Papaver bracteatum [Sharafi 2013, Tarkesh Esfahani 2021]
- Codeinone + NADPH -> Codeine + NADP+ (biosynthesis of codeine); Papaver somniferum [Lenz 1995a]
- Codeinone + NADPH -> Codeine + NADP+ (important regulating function in morphine biosynthesis); Papaver somniferum [Lenz 1995b]
- Codeinone + NADPH -> Codeine + NADP+ (neopinone, which is formed most likely by demethylation of the vinylether of thebaine exists in the plant cell in a thermodynamic equilibrium with codeinone. The presence of the codeinone reductase/NADPH system shifts this equilibrium quantitatively in the direction of codeine, which either accumulates in the latex of the poppy plant or is further demethylated at the 3-OCH3 group yielding morphine); Papaver somniferum [Gollwitzer 1993]
- Codeinone + NADPH <=> Codeine + NADP+ (penultimate step in morphine biosynthesis); Papaver somniferum [Larkin 2007]
- morphine + NADP+ <=> morphinone + NADPH + H+; Papaver somniferum [Dastmalchi 2018]
- morphinone + NADPH + H+ <=> morphine + NADP+; Papaver bracteatum [Tarkesh Esfahani 2021]
- Morphinone + NADPH -> Morphine + NADP+ (biosynthesis of morphine); Papaver somniferum [Lenz 1995a]
- neomorphinone + NADPH + H+ => neomorphine + NADP+; Papaver somniferum [Dastmalchi 2018]
- neopinone + NADPH + H+ => neopine + NADP+; Papaver somniferum [Dastmalchi 2018]

Substrates and products:
- codeinone and morphinone are spontaneously converted to neopinone and neomorphinone, respectively; Papaver somniferum [Dastmalchi 2018]
- Codeinone + NADPH -> Codeine + NADP+; Papaver somniferum [Samanani 2006, Ziegler 2006]
- Codeinone + NADPH -> Codeine + NADP+ ((-)codeinone; product: (-)codeine); Papaver somniferum [Lenz 1995a]
- Codeinone + NADPH -> Codeine + NADP+ (no reaction with NADH and NAD+); Papaver somniferum [Lenz 1995b]
- Codeinone + NADPH -> Codeine + NADP+ (no reaction with NADH and NAD+; product: (-)codeine); Papaver somniferum [Lenz 1995a]
- Codeinone + NADPH -> Codeine + NADP+ (r); Papaver somniferum [Gollwitzer 1993]
- Codeinone + NADPH -> Codeine + NADP+ (r; product: (-)codeine); Papaver somniferum [Lenz 1995a]
- Codeinone + NADPH <=> Codeine + NADP+; Papaver somniferum [Larkin 2007]
- Dihydrocodeine + NADP+ -> ?; Papaver somniferum [Lenz 1995a]
- Hydrocodone + NADPH -> ?; Papaver somniferum [Lenz 1995a]
- Hydrocodone + NADPH -> ? (110% of the reaction with codeinone); Papaver somniferum [Lenz 1995b]
- Hydromorphone + NADPH -> ?; Papaver somniferum [Lenz 1995a]
- Hydromorphone + NADPH -> ? (90% of the reaction with codeinone); Papaver somniferum [Lenz 1995b]
- Morphinone + NADPH -> Morphine + NADP+; Papaver somniferum [Lenz 1995a, Alcantara 2005, Samanani 2006, Ziegler 2006]
- Naloxone + NADPH -> ?; Papaver somniferum [Lenz 1995a]
- Naloxone + NADPH -> ? (80% of the reaction with codeinone); Papaver somniferum [Lenz 1995b]
- Naltrexone + NADPH -> ?; Papaver somniferum [Lenz 1995a]
- Naltrexone + NADPH -> ? (30% of the reaction with codeinone); Papaver somniferum [Lenz 1995b]

Cofactors:
- NADP+; Papaver somniferum, Papaver bracteatum [Lenz 1995a, Sharafi 2013, Dastmalchi 2018, Tarkesh Esfahani 2021]
- NADPH; Papaver somniferum, Papaver bracteatum [Lenz 1995a, Alcantara 2005, Samanani 2006, Ziegler 2006, Sharafi 2013, Dastmalchi 2018, Tarkesh Esfahani 2021]

Activators (+):
- 10-100fold increase in enzyme activity of enzymes involved in the biosynthesis of morphinan alkaloids by overexpression of regulatory transcription factors, overview; Eschscholzia californica, Papaver somniferum [Apuya 2008]

KM:
- steady-state Michaelis-Menten kinetics; Papaver somniferum [Dastmalchi 2018]
- 0.009 mM for codeinone (isoenzymes from capsule tissue); Papaver somniferum [Lenz 1995a]
- 0.0117 mM for codeinone (pH 6.8, 30°C); Papaver somniferum [Dastmalchi 2018]
- 0.0183 mM for codeinone (pH 6.8, 30°C); Papaver somniferum [Dastmalchi 2018]
- 0.023 mM for codeinone (enzyme from cell culture); Papaver somniferum [Lenz 1995a]
- 0.026 mM for Hydrocodone (isoenzymes from capsule tissue); Papaver somniferum [Lenz 1995a]
- 0.027 mM for Hydrocodone (enzyme from cell culture); Papaver somniferum [Lenz 1995a]
- 0.027 mM for Hydrocodone (morphine, enzyme from cell culture); Papaver somniferum [Lenz 1995a]
- 0.029 mM for NADP+ (enzyme from cell culture); Papaver somniferum [Lenz 1995a]
- 0.0298 mM for codeine (pH 9.0, 30°C); Papaver somniferum [Dastmalchi 2018]
- 0.0312 mM for codeine (pH 9.0, 30°C); Papaver somniferum [Dastmalchi 2018]
- 0.036 mM for NADPH (pH 6.8, 30°C); Papaver somniferum [Dastmalchi 2018]
- 0.042 mM for Hydromorphone (isoenzymes from capsule tissue); Papaver somniferum [Lenz 1995a]
- 0.0462 mM for NADP+ (pH 9.0, 30°C); Papaver somniferum [Dastmalchi 2018]
- 0.047 mM for NADP+ (isoenzymes from capsule tissue); Papaver somniferum [Lenz 1995a]
- 0.05 mM for Hydromorphone (enzyme from cell culture); Papaver somniferum [Lenz 1995a]
- 0.063 mM for morphine (isoenzymes from capsule tissue); Papaver somniferum [Lenz 1995a]
- 0.0648 mM for NADPH (pH 6.8, 30°C); Papaver somniferum [Dastmalchi 2018]
- 0.0697 mM for NADP+ (pH 9.0, 30°C); Papaver somniferum [Dastmalchi 2018]
- 0.076 mM for codeine (enzyme from cell culture); Papaver somniferum [Lenz 1995a]
- 0.081 mM for NADPH (isoenzymes from capsule tissue); Papaver somniferum [Lenz 1995a]
- 0.168 mM for NADPH (enzyme from cell culture); Papaver somniferum [Lenz 1995a]
- 0.178 mM for codeine (isoenzymes from capsule tissue); Papaver somniferum [Lenz 1995a]
- 0.422 mM for Dihydrocodeine (isoenzymes from capsule tissue); Papaver somniferum [Lenz 1995a]
- 0.424 mM for Dihydrocodeine (enzyme from cell culture); Papaver somniferum [Lenz 1995a]

kcat:
- 0.015 s-1 for codeine (pH 9.0, 30°C); Papaver somniferum [Dastmalchi 2018]
- 0.023 s-1 for codeinone (pH 6.8, 30°C); Papaver somniferum [Dastmalchi 2018]
- 0.027 s-1 for codeine (pH 9.0, 30°C); Papaver somniferum [Dastmalchi 2018]
- 0.04 s-1 for codeinone (pH 6.8, 30°C); Papaver somniferum [Dastmalchi 2018]
- 0.044 s-1 for NADP+ (pH 9.0, 30°C); Papaver somniferum [Dastmalchi 2018]
- 0.045 s-1 for NADPH (pH 6.8, 30°C); Papaver somniferum [Dastmalchi 2018]
- 0.06 s-1 for NADPH (pH 6.8, 30°C); Papaver somniferum [Dastmalchi 2018]
- 0.067 s-1 for NADP+ (pH 9.0, 30°C); Papaver somniferum [Dastmalchi 2018]

kcat/KM:
- 0.197 mM-1 s-1 for codeinone (pH 6.8, 30°C); Papaver somniferum [Dastmalchi 2018]
- 0.503 mM-1 s-1 for codeine (pH 9.0, 30°C); Papaver somniferum [Dastmalchi 2018]
- 0.631 mM-1 s-1 for NADP+ (pH 9.0, 30°C); Papaver somniferum [Dastmalchi 2018]
- 0.865 mM-1 s-1 for codeine (pH 9.0, 30°C); Papaver somniferum [Dastmalchi 2018]
- 0.925 mM-1 s-1 for NADPH (pH 6.8, 30°C); Papaver somniferum [Dastmalchi 2018]
- 1.25 mM-1 s-1 for NADPH (pH 6.8, 30°C); Papaver somniferum [Dastmalchi 2018]
- 1.45 mM-1 s-1 for NADP+ (pH 9.0, 30°C); Papaver somniferum [Dastmalchi 2018]
- 2.19 mM-1 s-1 for codeinone (pH 6.8, 30°C); Papaver somniferum [Dastmalchi 2018]

Function:
- COR structure homology modeling using chain A of the crystal structure of CHR complexed with NADPH (PDB ID 1ZGD) as a template; Papaver somniferum [Dastmalchi 2018]
- COR structure homology modeling using chain A of the crystal structure of CHR complexed with NADPH (PDB ID 1ZGD) as a template. Structure-function relationships of isozymes COR1.3 and COR-B, comparisons, overview; Papaver somniferum [Dastmalchi 2018]
- evolution (deduction and calculation of sequences of codeinone reductase isoforms COR1.1, COR1.2, COR1.3, COR1.4, and COR-B, overview. In 3-h assays using codeine and NADP+ as substrates, isozyme COR-B yields the most neopine, followed by COR1.4, COR1.2, COR1.1, and COR1.3. The four residues (V25, K41, F129 and W279) responsible for the differential function of COR-B, compared with COR1.1-1.4, are predominant among COR isoforms in various opium poppy chemotypes); Papaver somniferum [Dastmalchi 2018]
- metabolism (codeinone reductase (COR) catalyzes the reversible NADPH-dependent reduction of codeinone to codeine as the penultimate step of morphine biosynthesis in opium poppy (Papaver somniferum). In a parallel pathway involving 3-O-demethylated analogs, COR converts morphinone to morphine, and neomorphinone to neomorphine. Similar to neopine, the formation of neomorphine by COR is irreversible); Papaver somniferum [Dastmalchi 2018]
- metabolism (the enzyme is involved in the downstream metabolization of thebaine, benzylisoquinoline alkaloids pathway, overview. In the roots both genes COR and CODM, downstream of thebaine in the alkaloid pathway, are downregulated in tetraploids. The gene expression levels of COR in tetraploids are not remarkably changed compared to diploid plants. Via methyljasmonate treatment, gene expression of genes upstream of thebaine is upregulated while the genes downstream of thebaine are partly downregulated in tetraploids); Papaver bracteatum [Tarkesh Esfahani 2021]
- physiological function (codeinone reductase (COR) catalyzes the reversible NADPH-dependent reduction of codeinone to codeine as the penultimate step of morphine biosynthesis in opium poppy (Papaver somniferum). It also irreversibly reduces neopinone, which forms by spontaneous isomerization in aqueous solution from codeinone, to neopine. In a parallel pathway involving 3-O-demethylated analogs, COR converts morphinone to morphine, and neomorphinone to neomorphine); Papaver somniferum [Dastmalchi 2018]

Expression:
- down-regulated (methyl jasmonate treatment suppresses expression of codeinone reductase (COR) in roots of in tetraploid and mixoploid Papaver bracteatum plants, while the expression level of COR in leaves is unaffected by up to 0.5 mM methyl jasmonate); Papaver bracteatum [Tarkesh Esfahani 2021]

Localisation:
- cytosol; Papaver somniferum [Lenz 1995a, Alcantara 2005, Samanani 2006]

Source tissue:
- 15 autotetraploid, 15 mixoploid, and their 30 diploid progenitors are selected after their ploidy state is reconfirmed by flow cytometry method; Papaver bracteatum [Tarkesh Esfahani 2021]
- laticifers are not found in developing root tip, and likewise, codeinone reductase is not detected; Papaver somniferum [Weid 2004]
- cell culture; Papaver somniferum [Lenz 1995a, Lenz 1995b]
- fruit capsule (high expression. Peaks of transcription in the capsules wall are at flowering); Papaver bracteatum [Rezaei 2016]
- hypocotyl; Papaver somniferum [Samanani 2006]
- leaf; Papaver somniferum, Papaver bracteatum [Lenz 1995a, Sharafi 2013, Tarkesh Esfahani 2021]
- leaf (high expression. The expression increases until pre-flowering and then decreases); Papaver bracteatum [Rezaei 2016]
- leaf Papaver pseudo-orientale [Alagöz 2016]
- plant capsule; Papaver somniferum [Lenz 1995a, Lenz 1995b, Larkin 2007]
- plant capsule (localized in laticifers); Papaver somniferum [Weid 2004]
- root; Papaver somniferum, Papaver bracteatum [Lenz 1995a, Samanani 2006, Tarkesh Esfahani 2021]
- root (high expression. Relative expression has two peaks at bud initiation, the maximum rate, and flowering stages); Papaver bracteatum [Rezaei 2016]
- shoot; Papaver somniferum [Lenz 1995a]
- sieve cell (localization is restricted to the parietal region of sieve elements adjacent or proximal to laticifers. COR transcript is found in the companion cell paired with each sieve element); Papaver somniferum [Bird 2003]
- stem (high expression in upper stem. Peaks of expression are at flowering and lancing); Papaver bracteatum [Rezaei 2016]
- stem (localized in laticifers); Papaver somniferum [Weid 2004]

Variants:
- combinations and permutations of the three substitutions N41K, L129F and S279W do not produce a synergistic effect; Papaver somniferum [Dastmalchi 2018]
- recombinant coexpression of isozyme COR-B with thebaine 6-O-demethylase (T6ODM) in Saccharomyces cerevisiae strain CEN.PK fed with thebaine, the strain expressing T6ODM and COR-B accumulates approximately 2fold more codeine and 10fold more neopine compared to wild-type; Papaver somniferum [Dastmalchi 2018]
- recombinant coexpression of isozyme COR1.3 with thebaine 6-O-demethylase (T6ODM) in Saccharomyces cerevisiae strain CEN.PK fed with thebaine. In the recombinant strain, codeine and neopine accumulate to similar levels; Papaver somniferum [Dastmalchi 2018]
- the COR1.4 single-substitution mutant A (A25V) results in a marginal increase in neopine formation, whereas the triple C (E111D), E (T145S) and F (S165C), and the quadruple A (A25V), C (E111D), E (T145S) and F (S165C), mutants result in higher reductions in neopine levels; Papaver somniferum [Dastmalchi 2018]
- the in vitro tetraploidy induction through methyl jasmonate (MeJA) elicitation causes a significantly increased expression of norcoclaurine synthase (NCS) and salutaridinol (SAT), and a significantly decreased expression of berberine bridge enzyme (BBE) in the leaves. In the root tissues, the BBE, NCS, and SAT show an increased expression in tetraploid plants, while codeinone reductase (COR) shows a decreased expression. A similar alteration pattern is found in mixoploid plants when compared to their diploid counterparts. MeJA at concentrations of 0.1 and 0.5 mM causes a remarkable increase in the thebaine content in the roots of treated plants, where the highest thebaine content is identified in plants elicited with 0.5 mM MeJA. Elicitation treatment causes a substantial increase in the expression of NCS and SAT in the leaves, while it has no major effect on BBE, codeine 3-O-demethylase (CODM) and COR. Expression analysis in the roots shows that MeJA causes a significant increase in the expression of only BBE and NCS, while expression of other studied genes remains unchanged; Papaver bracteatum [Tarkesh Esfahani 2021]
- transgenic codeinone reductase overexpressing Papaver somniferum plants show 75% increase in thebaine besides 58% and 22% increases in codeine and morphine, respectively, compared to the wild-type plants in the field trail; Papaver somniferum [Sharafi 2013]
- A25V (site-directed mutagenesis, the mutant shows a marginal increase in neopine formation compared to wild-type); Papaver somniferum [Dastmalchi 2018]
- A25V/E111D/T145S/S165C (site-directed mutagenesis, the mutant shows a reduction in neopine formation compared to wild-type); Papaver somniferum [Dastmalchi 2018]
- E111D/T145S/S165C (site-directed mutagenesis, the mutant shows a reduction in neopine formation compared to wild-type); Papaver somniferum [Dastmalchi 2018]
- F129L (site-directed mutagenesis, the mutant of COR-B shows unaltered neopine formation compared to wild-type); Papaver somniferum [Dastmalchi 2018]
- K41N (site-directed mutagenesis, the mutant of COR-B shows unaltered neopine formation compared to wild-type); Papaver somniferum [Dastmalchi 2018]
- L129F (site-directed mutagenesis, the mutant shows a higher neopine yield compared to wild-type); Papaver somniferum [Dastmalchi 2018]
- N41K (site-directed mutagenesis, the mutant shows a higher neopine yield compared to wild-type); Papaver somniferum [Dastmalchi 2018]
- S279W (site-directed mutagenesis, the mutant shows a higher neopine yield compared to wild-type); Papaver somniferum [Dastmalchi 2018]
- V25A (site-directed mutagenesis, the mutant of COR-B shows 2fold reduced neopine formation compared to wild-type); Papaver somniferum [Dastmalchi 2018]
- W279S (site-directed mutagenesis, the mutant of COR-B shows 8fold reduced neopine formation compared to wild-type); Papaver somniferum [Dastmalchi 2018]

Subunits:
- monomer (34000-35000, SDS-PAGE); Papaver somniferum [Lenz 1995a, Lenz 1995b]

Molecular weight:
- 35000 Da (gel filtration); Papaver somniferum [Lenz 1995a, Lenz 1995b]

pH optimum:
- 6.8 (reduction of codeinone to codeine); Papaver somniferum [Dastmalchi 2018]
- 7 (reduction of codeinone); Papaver somniferum [Lenz 1995a]
- 9 (oxidation of codeine to codeinone); Papaver somniferum [Dastmalchi 2018]
- 9.1 (oxidation of codeine); Papaver somniferum [Lenz 1995a]

pH range:
- 6.2-7.6 (50% of maximal activity at pH 6.2 and pH 7.6, reduction of codeinone); Papaver somniferum [Lenz 1995a]
- 8.2-9.8 (50% of maximal activity at pH 8.2 and pH 9.8, oxidation of codeine); Papaver somniferum [Lenz 1995a]

Temperature optimum:
- 30 °C; Papaver somniferum [Dastmalchi 2018]
- 40 °C (reduction of codeinone); Papaver somniferum [Lenz 1995a]
- 46 °C (oxidation of codeine); Papaver somniferum [Lenz 1995a]

Temperature range:
- 29-47 °C (50% of maximal activity at 29°C and 47°C, reduction of codeinone); Papaver somniferum [Lenz 1995a]
- 34-53 °C (50% of maximal activity at 34°C and 53°C, oxidation of codeine); Papaver somniferum [Lenz 1995a]

Thermal stability:
- addition of NADP+ and NADPH cofactors only a marginal effect on COR1.3 thermostability; Papaver somniferum [Dastmalchi 2018]
- addition of NADP+ and NADPH cofactors substantially increases the thermostability of COR-B; Papaver somniferum [Dastmalchi 2018]
- 30-42 °C (COR1.3 activity is maintained at 30-42°C, sharply reduced above 42°C and is not detected at 62°C); Papaver somniferum [Dastmalchi 2018]
- 30-62 °C (COR-B maintains activity from 30°C to 42°C and displays low activity at 62°C); Papaver somniferum [Dastmalchi 2018]

Cloning:
- expressed in Escherichia coli; Papaver somniferum [Alcantara 2005]
- factors involved in transcriptional regulation, overview; Eschscholzia californica, Papaver somniferum [Apuya 2008]
- gene codR, expression in Papaver bracteatum in cultured hairy roots, subcloning in Escherichia coli strain DH5alpha. The T-DNA of the vector contains a neomycin phosphoteransferase gene and CodR cDNA with CaMV35S promoter and nos terminator; Papaver somniferum [Sharafi 2013]
- isozyme COR-B, DNA and amino acid sequence determination and analysis, sequence comparison with codeinone reductase isoforms COR1.2, COR1.3, COR1.4, and COR1.1, quantitative real-time PCR expression analysis, recombinant coexpression of isozyme COR-B with thebaine 6-O-demethylase (T6ODM) in Saccharomyces cerevisiae strain CEN.PK fed with thebaine; Papaver somniferum [Dastmalchi 2018]
- isozyme COR1.1, DNA and amino acid sequence determination and analysis, sequence comparison with codeinone reductase isoforms COR1.2, COR1.3, COR1.4, and COR-B, quantitative real-time PCR expression analysis; Papaver somniferum [Dastmalchi 2018]
- isozyme COR1.2, DNA and amino acid sequence determination and analysis, sequence comparison with codeinone reductase isoforms COR1.1, COR1.3, COR1.4, and COR-B, quantitative real-time PCR expression analysis. Isozyme COR1.2 exhibits lower expression levels compared to the other isozymes; Papaver somniferum [Dastmalchi 2018]
- isozyme COR1.3, DNA and amino acid sequence determination and analysis, sequence comparison with codeinone reductase isoforms COR1.2, COR1.1, COR1.4, and COR-B, quantitative real-time PCR expression analysis, recombinant coexpression of isozyme COR1.3 with thebaine 6-O-demethylase (T6ODM) in Saccharomyces cerevisiae strain CEN.PK fed with thebaine; Papaver somniferum [Dastmalchi 2018]
- isozyme COR1.4, DNA and amino acid sequence determination and analysis, sequence comparison with codeinone reductase isoforms COR1.2, COR1.3, COR1.1, and COR-B, quantitative real-time PCR expression analysis; Papaver somniferum [Dastmalchi 2018]
- overexpression of the enzyme in transgenic Papaver somnniferum plants leading to increased enzyme content and capsule alkaloid, morphine and total alkaloid, content without significant alterations of the alkaloid profile, overview; Papaver somniferum [Larkin 2007]
- quantitative RT-PCR enzyme expression analysis, the gene expression levels of COR in tetraploids are not remarkably changed compared to diploid plants. In the roots both genes COR and CODM, downstream of thebaine in the alkaloid pathway, are downregulated in tetraploids; Papaver bracteatum [Tarkesh Esfahani 2021]

Purification:
- 2 isoenzymes from capsule tissue, enzyme from cell culture; Papaver somniferum [Lenz 1995a]
- Ni2+-charged HiTrap column chromatography; Papaver somniferum [Samanani 2006]
- Ni21-charged HiTrap column chromatography; Papaver somniferum [Alcantara 2005]

Application:
- synthesis (Papaver bracteatum hairy roots expressing CodR gene have a high potential to produce morphinan alkaloids); Papaver somniferum [Sharafi 2013]

Organism:
- Papaver pseudo-orientale A0A0H4BJ99 [Alagöz 2016]

Enzyme: EC 1.1.1.247: codeinone reductase (NADPH).
Synonyms: codeine oxidase, codeine: NADP oxidoreductase, codeine:NADP oxidoreductase, codeinone reductase, codeinone reductase (NADPH), CodR, COR, COR-B, COR1.1, COR1.2, COR1.3, COR1.4, PsCor1.1, reductase, codeinone (reduced nicotinamide adenine dinucleotide phosphate)
BRENDA pathways: morphine biosynthesis
KEGG pathways: Biosynthesis of secondary metabolites; Isoquinoline alkaloid biosynthesis
MetaCyc pathways: morphine biosynthesis
Protein:
- Papaver somniferum, Eschscholzia californica, Papaver bracteatum [Lenz 1995a, Gollwitzer 1993, Lenz 1995b, Bird 2003, Weid 2004, Larkin 2007, Apuya 2008, Rezaei 2016]
- opium poppy; Papaver somniferum [Samanani 2006, Ziegler 2006]
- A0A0H4BD81; Papaver bracteatum [Tarkesh Esfahani 2021]
- COR1.1 (Q9SQ70) (opium poppy); Papaver somniferum [Alcantara 2005]
- COR1.4 (Q9SQ67); Papaver somniferum [Sharafi 2013]
- COR1.5 (A0A4P2SMY1), COR1.4 (Q9SQ67), COR1.3 (Q9SQ68), COR1.2 (Q9SQ69), COR1.1 (Q9SQ70) (COR1.5 (A0A4P2SMY1): isozyme COR-B; chemotype Bea's Choice; COR1.4 (Q9SQ67): isozyme COR1.4; chemotype Bea's Choice; COR1.3 (Q9SQ68): isozyme COR1.3; chemotype Bea's Choice; COR1.2 (Q9SQ69): isozyme COR1.2; chemotype Bea's Choice; COR1.1 (Q9SQ70): isozyme COR1.1; chemotype Bea's Choice); Papaver somniferum [Dastmalchi 2018]
Names used:
- codeinone reductase; Papaver somniferum, Eschscholzia californica, Papaver bracteatum [Alcantara 2005, Samanani 2006, Ziegler 2006, Larkin 2007, Apuya 2008, Dastmalchi 2018, Tarkesh Esfahani 2021]
- codeinone reductase (NADPH); Papaver somniferum [Sharafi 2013]
- CodR; Papaver somniferum [Sharafi 2013]
- COR; Papaver somniferum, Eschscholzia californica, Papaver bracteatum [Bird 2003, Alcantara 2005, Samanani 2006, Ziegler 2006, Apuya 2008, Dastmalchi 2018, Tarkesh Esfahani 2021]
- COR-B; Papaver somniferum [Dastmalchi 2018]
- COR1.1; Papaver somniferum [Dastmalchi 2018]
- COR1.2; Papaver somniferum [Dastmalchi 2018]
- COR1.3; Papaver somniferum [Dastmalchi 2018]
- COR1.4; Papaver somniferum [Dastmalchi 2018]
- PsCor1.1; Papaver somniferum [Larkin 2007]

References:
[Lenz 1995a] Lenz, R.; Zenk, M.H. Purification and properties of codeinone reductase (NADPH) from Papaver somniferum cell cultures and differentiated plants (1995), Eur. J. Biochem., 233, 132-139.
[Gollwitzer 1993] Gollwitzer, J.; Lenz, R.; Hampp, N.; Zenk, M.H. The transformation of neopinone to codeinone in morphine biosynthesis proceeds non-enzymatically (1993), Tetrahedron Lett., 34, 5703-5706.
[Lenz 1995b] Lenz, R.; Zenk, M.H. Stereoselective reduction of codeinone, the penultimate enzymic step during morphine biosynthesis in Papaver somniferum (1995), Tetrahedron Lett., 36, 2449-2452.
[Bird 2003] Bird, D.A.; Franceschi, V.R.; Facchini, P.J. A tale of three cell types: alkaloid biosynthesis is localized to sieve elements in opium poppy (2003), Plant Cell, 15, 2626-2635.
[Weid 2004] Weid, M.; Ziegler, J.; Kutchan, T.M. The roles of latex and the vascular bundle in morphine biosynthesis in the opium poppy, Papaver somniferum (2004), Proc. Natl. Acad. Sci. USA, 101, 13957-13962.
[Alcantara 2005] Alcantara, J.; Bird, D.A.; Franceschi, V.R.; Facchini, P.J. Sanguinarine biosynthesis is associated with the endoplasmic reticulum in cultured opium poppy cells after elicitor treatment (2005), Plant Physiol., 138, 173-183.
[Samanani 2006] Samanani, N.; Alcantara, J.; Bourgault, R.; Zulak, K.G.; Facchini, P.J. The role of phloem sieve elements and laticifers in the biosynthesis and accumulation of alkaloids in opium poppy (2006), Plant J., 47, 547-563.
[Ziegler 2006] Ziegler, J.; Voigtlaender, S.; Schmidt, J.; Kramell, R.; Miersch, O.; Ammer, C.; Gesell, A.; Kutchan, T.M. Comparative transcript and alkaloid profiling in Papaver species identifies a short chain dehydrogenase/reductase involved in morphine biosynthesis (2006), Plant J., 48, 177-192.
[Larkin 2007] Larkin, P.J.; Miller, J.A.; Allen, R.S.; Chitty, J.A.; Gerlach, W.L.; Frick, S.; Kutchan, T.M.; Fist, A.J. Increasing morphinan alkaloid production by over-expressing codeinone reductase in transgenic Papaver somniferum (2007), Plant Biotechnol. J., 5, 26-37.
[Apuya 2008] Apuya, N.R.; Park, J.H.; Zhang, L.; Ahyow, M.; Davidow, P.; Van Fleet, J.; Rarang, J.C.; Hippley, M.; Johnson, T.W.; Yoo, H.D.; Trieu, A.; Krueger, S.; Wu, C.Y.; Lu, Y.P.; Flavell, R.B.; Bobzin, S.C. Enhancement of alkaloid production in opium and California poppy by transactivation using heterologous regulatory factors (2008), Plant Biotechnol. J., 6, 160-175.
[Sharafi 2013] Sharafi, A.; Sohi, H.H.; Mousavi, A.; Azadi, P.; Khalifani, B.H.; Razavi, K. Metabolic engineering of morphinan alkaloids by over-expression of codeinone reductase in transgenic hairy roots of Papaver bracteatum, the Iranian poppy (2013), Biotechnol. Lett., 35, 445-453.
[Rezaei 2016] Rezaei, M.; Naghavi, M.; Hoseinzade, A.; Abbasi, A. Developmental accumulation of thebaine and some gene transcripts in different organs of Papaver bracteatum (2016), Ind. Crops Prod., 80, 262-268.
[Alagöz 2016] Alagöz, Y.; Gürkök, T.; Parmaksiz, I.; Ünver, T. Identification and sequence analysis of alkaloid biosynthesis genes in papaver section oxytona (2016), Turk. J. Biol., 40, 174-183.
[Dastmalchi 2018] Dastmalchi, M.; Chang, L.; Torres, M.; Ng, K.; Facchini, P. Codeinone reductase isoforms with differential stability, efficiency and product selectivity in opium poppy (2018), Plant J., 95, 631-647 .
[Tarkesh Esfahani 2021] Tarkesh Esfahani, S.; Karimzadeh, G.; Naghavi, M.R.; Vrieling, K. Altered gene expression and root thebaine production in polyploidized and methyl jasmonate-elicited Papaver bracteatum Lindl. (2021), Plant Physiol. Biochem., 158, 334-341 .